Reaction catalysed:
- a di-trans,poly-cis-dolichyl phosphate + UDP-alpha-D-xylose = a di-trans,poly-cis-dolichyl D-xylosyl phosphate + UDP
Rhea reactions: a di-trans,poly-cis-dolichyl phosphate + UDP-alpha-D-xylose = a di-trans,poly-cis-dolichyl D-xylosyl phosphate + UDP (RHEA:15361)

This is EC 2.4.2.32, dolichyl-phosphate D-xylosyltransferase.
Class: Transferases (EC 2.-.-.-) > Glycosyltransferases (EC 2.4.-.-) > Pentosyltransferases (EC 2.4.2.-)
